Reaction: a tetrahydrofolate (MNXM13027) + (+)-sesamin monocatechol (MNXM169452) = a 5,10-methylenetetrahydrofolate (MNXM162297) + (+)-sesamin dicatechol (MNXM169451)
Not balanced or not checked.
Compounds:
- a tetrahydrofolate (MNXM13027; metacycM:THF-GLU-N), C19H21N7O5*, charge -1, SMILES [*]C(=O)CC[C@H](NC(=O)C1=CC=C(NC[C@H]2CNC3=C(N2)C(=O)NC(N)=N3)C=C1)C(=O)[O-]
- (+)-sesamin monocatechol (MNXM169452; chebi:136542), C19H18O6, charge 0, SMILES OC1=CC=C([C@H]2OC[C@H]3[C@@H]2CO[C@@H]3C2=CC=C3OCOC3=C2)C=C1O
- a 5,10-methylenetetrahydrofolate (MNXM162297; metacycM:METHYLENE-THF-GLU-N), C20H21N7O5*, charge -1, SMILES [*]C(=O)CC[C@H](NC(=O)C1=CC=C(N2C[C@H]3CNC4=C(C(=O)NC(N)=N4)N3C2)C=C1)C(=O)[O-]
- (+)-sesamin dicatechol (MNXM169451; chebi:136543), C18H18O6, charge 0, SMILES OC1=CC=C([C@H]2OC[C@H]3[C@@H]2CO[C@@H]3C2=CC=C(O)C(O)=C2)C=C1O

The same reaction in each source database:
- MetaCyc: (+)-demethylpiperitol + a tetrahydrofolate => (+)-didemethylpinoresinol + a 5,10-methylenetetrahydrofolate

Names: sesamin methylene transferase
EC numbers: 2.1.5.1 (sesamin methylene transferase)
Source identifiers: MetaCyc RXN-18466
MetaNetX MNXR163949
